A compound

Properties:
- Formula: C13H24NO2S2R

Reactions:
- (S)-2-Methylbutanoyl-CoA + Enzyme N6-(dihydrolipoyl)lysine <=> CoA + this compound (R03174, EC 2.3.1.168)
- (S)-3-Methyl-2-oxopentanoic acid + Enzyme N6-(lipoyl)lysine <=> this compound + CO2 (R04225, EC 1.2.4.4)
- 2-Methyl-1-hydroxybutyl-ThPP + Enzyme N6-(lipoyl)lysine <=> this compound + Thiamin diphosphate (R07604, EC 1.2.4.4)

Pathways:
- Valine, leucine and isoleucine degradation (map00280)
- Lipoic acid metabolism (map00785)
- Metabolic pathways (map01100)

Name of this compound: [Dihydrolipoyllysine-residue (2-methylpropanoyl)transferase] S-(2-methylbutanoyl)dihydrolipoyllysine
KEGG compound C15979
Also called: S-(2-Methylbutanoyl)-dihydrolipoamide-E

Comment:
- Generic compound in reaction hierarchy
- The 2-methylbutanoyl thioester of the reduced lipoyllysine residue in dihydrolipoyllysine-residue (2-methylpropanoyl)transferase [EC:2.3.1.168].

Cross-references:
- PubChem: 47205292
- ChEBI: 80224
